Reaction: H2O + O2 + Bis(3-aminopropyl)amine <-> H2O2 + 3-Aminopropanal + 1,3-Diaminopropane (SABIO-RK)

Ascaris suum: spermine oxidase (EC 1.5.3.16).
  Bis(3-aminopropyl)amine + O2 + H2O => 1,3-Diaminopropane + H2O2 + 3-Aminopropanal; rate law Michaelis-Menten; pH 8.5, 37 °C; concentration(Bis(3-aminopropyl)amine) 7.5e-05 to 0.005 M, Km(Bis(3-aminopropyl)amine) 0.005 M, Vmax 1.05e-07 mol s^-1 g^-1
Zea mays: spermine oxidase (EC 1.5.3.16).
  H2O + O2 + Bis(3-aminopropyl)amine => H2O2 + 3-Aminopropanal + 1,3-Diaminopropane; pH 7, 30 °C; Km(Bis(3-aminopropyl)amine) 0.00014 M